Pathway: L-lysine biosynthesis via DAP pathway
Organism: Rhodospirillum rubrum (strain ATCC 11170 / ATH 1.1.1 / DSM 467 / LMG 4362 / NCIMB 8255 / S1)

Class: Amino-acid biosynthesis

Sub-pathway: LL-2,6-diaminopimelate from (S)-tetrahydrodipicolinate (succinylase route)
Step 1 of 3: 2,3,4,5-tetrahydropyridine-2,6-dicarboxylate N-succinyltransferase, gene dapD (Rru_A3479), UniProt Q2RNM2, EC 2.3.1.117
  (S)-2,3,4,5-tetrahydrodipicolinate + succinyl-CoA + H2O = (S)-2-succinylamino-6-oxoheptanedioate + CoA [RHEA:17325]
  Location: Cytoplasm
  Evidence for the pathway: by sequence model
Step 3 of 3: Succinyl-diaminopimelate desuccinylase, gene dapE (Rru_A3480), UniProt Q2RNM1, EC 3.5.1.18
  N-succinyl-(2S,6S)-2,6-diaminopimelate + H2O = (2S,6S)-2,6-diaminopimelate + succinate [RHEA:22608]
  Cofactors: Zn(2+), Co(2+)
  Evidence for the pathway: by sequence model
